# Fosamprenavir calcium (USAN)
KEGG drug D03835
Also called: Lexiva (TN); Telzir (TN)

## Properties
- Formula: C25H34N3O9PS. Ca
- Exact mass: 623.1379
- Mol weight: 623.67

## Efficacy
- Antiviral, HIV protease inhibitor

## Diseases
- HIV-1 infection

## Targets
- HIV protease

## Pathways of the targets
- Viral genome structure (ko03230)
- Viral life cycle - HIV-1 (ko03250)

## Metabolism
- Enzyme: CYP3A4

## Interactions
- CYP inhibition: CYP3A4

## Class
- Antiviral
- DG03107  Anti-HIV agent
- DG01647  HIV protease inhibitor
- Metabolizing enzyme substrate
- DG01633  CYP3A/CYP3A4 substrate
- DG02913  CYP3A4 substrate
- Metabolizing enzyme inhibitor
- DG02852  CYP3A/CYP3A4 inhibitor
- DG01522  CYP3A4 inhibitor

## Classification
- Anatomical Therapeutic Chemical (ATC) classification > J ANTIINFECTIVES FOR SYSTEMIC USE > J05 ANTIVIRALS FOR SYSTEMIC USE > J05A DIRECT ACTING ANTIVIRALS > J05AE Protease inhibitors > J05AE07 Fosamprenavir
- USP drug classification > Antivirals > Anti-HIV Agents, Protease Inhibitors (PI) > Fosamprenavir
- Drug groups > Antiviral > DG03107  Anti-HIV agent > DG01647  HIV protease inhibitor > DG00656  Fosamprenavir
- Drug groups > Metabolizing enzyme substrate > DG01633  CYP3A/CYP3A4 substrate > DG02913  CYP3A4 substrate > DG00656  Fosamprenavir
- Drug groups > Metabolizing enzyme inhibitor > DG02852  CYP3A/CYP3A4 inhibitor > DG01522  CYP3A4 inhibitor > DG00656  Fosamprenavir
- Drug classes > Antiviral > DG03107  Anti-HIV agent
- Antimicrobials > Antivirals > Polyprotein cleavage inhibitor > HIV protease inhibitor
- New drug approvals in Europe [br08329.html] > European public assessment reports (EPAR) authorised medicine
- Drug metabolizing enzymes and transporters [br08309.html] > Drug metabolizing enzymes

## Comment
- Active form of prodrug: Amprenavir
- ATC code: J05AE07
- Chemical structure group: DG00656
- Product (DG00656): D03835<US>

## Cross-references
- CAS: 226700-81-8
- PubChem: 17397921
- LigandBox: D03835
- J-GLOBAL: J2.113.651D
